MET protein structure (a) and HGF/MET signaling pathway (b)
MET inhibitors for targeted therapy of EGFR TKI-resistant lung cancer. Qiming Wang, et al. J Hematol Oncol. 2019;12:63. PMC6588884, F2

MET protein structure (a) and HGF/MET signaling pathway (b). GRB, growth factor receptor-bound protein; SHC, Src homology 2 domain-containing; PI3K, phosphatidylinositol 3-kinase; SOS, son of sevenless; SHP2, Src homology region 2-containing protein tyrosine phosphatase 2; FAK, focal adhesion kinase

Automatic matches of the figure's words to Homo sapiens gene names (unchecked): HGF, GRB2, GAB1
